CAMTA1 (calmodulin binding transcription activator 1)
Homo sapiens, CollecTRI2

Regulator class: DNA-binding transcription factor
Content: signed links from curated resources and from text mining of abstracts (ExTRI2); counts in brackets are statements of an increase or a decrease

Activated targets (2):
- NRGN (neurogranin): ExTRI2 (3 up, 0 down); PMID 34800915
- NPPA (natriuretic peptide A): ExTRI2, SIGNOR (3 up, 0 down); PMID 21857646

Repressed targets (5):
- NFATC4 (nuclear factor of activated T cells 4): ExTRI2; PMID 35332122
- ITGA5 (integrin subunit alpha 5): ExTRI2; PMID 33316386
- MYC (MYC proto-oncogene, bHLH transcription factor): ExTRI2; PMID 33316386
- CCND1 (cyclin D1): ExTRI2; PMID 36159397
- ITGB1 (integrin subunit beta 1): ExTRI2; PMID 33316386

Targets with no sign in the literature, given a positive sign by the database's default rules (3):
- VAMP3 (vesicle associated membrane protein 3): ExTRI2; PMID 32385877
- WWTR1 (WW domain containing transcription regulator 1): ExTRI2; PMID 33766982, 21885404
- YAP1 (Yes1 associated transcriptional regulator): ExTRI2; PMID 33913810
